A human signalling or metabolic network element (an asterisk marks a variant)

[Definition]
Glc-6P -- GPI >> MPI >> PMM1/2 >> GMPP >> DPM2*

[Steps]
Step 1: Glc-6P (alpha-D-Glucose 6-phosphate) is processed by GPI, then MPI, then PMM1/2 (PMM1, PMM2), then GMPP (GMPPB, GMPPA).
Step 2: The mutant DPM2* fails to act on the product of GMPP.

[Variants]
8818v1  DPM2 deficiency

[Metabolites]
alpha-D-Glucose 6-phosphate (C00668)

[Genes]
GPI; glucose-6-phosphate isomerase (GeneID 2821)
MPI; mannose phosphate isomerase (GeneID 4351)
PMM1; phosphomannomutase 1 (GeneID 5372)
PMM2; phosphomannomutase 2 (GeneID 5373)
GMPPB; GDP-mannose pyrophosphorylase B (GeneID 29925)
GMPPA; GDP-mannose pyrophosphorylase A (GeneID 29926)
DPM2; dolichyl-phosphate mannosyltransferase subunit 2, regulatory (GeneID 8818)

The network described above: DPM2 deficiency in N-glycan precursor biosynthesis
KEGG network element N00669, Homo sapiens
Type: Variant

[Network maps]
N-Glycan biosynthesis (nt06015)

[Pathways]
N-Glycan biosynthesis (hsa00510)
Amino sugar and nucleotide sugar metabolism (hsa00520)

[Diseases]
Congenital disorders of glycosylation type I (H00118)

[References]
Barone R et al. DPM2-CDG: a muscular dystrophy-dystroglycanopathy syndrome with severe epilepsy. Ann Neurol 72:550-8 (2012) doi:10.1002/ana.23632
